One subsystem of Recon3D, a genome-scale metabolic model of Homo sapiens, version 3.01: 9 reactions and 4 genes.

1. Catalase, EC 1.11.1.6
   2 Hydrogen Peroxide -> 2 H2O + Oxygen  (mitochondrion)
   Genes: CAT
   Evidence: PMID 1657986, 3755525

2. Superoxide Dismutase, Extracellular, EC 1.15.1.1
   2 H+ + 2 Superoxide -> Hydrogen Peroxide + Oxygen  (extracellular space)
   Genes: SOD3
   Evidence: PMID 12126755, 3476950, 9228011

3. Superoxide Dismutase, EC 1.15.1.1
   2 H+ + 2 Superoxide -> Oxygen + Hydrogen Peroxide  (mitochondrion)
   Genes: SOD2
   Evidence: PMID 12649272, 9376114
   Note: TV (8-15-2003)

4. Superoxide Dismutase, Nuclear, EC 1.15.1.1
   2 H+ + 2 Superoxide -> Hydrogen Peroxide + Oxygen  (nucleus)
   Genes: SOD1
   Evidence: PMID 1332049, 3889846

5. Superoxide Dismutase, Peroxisome, EC 1.15.1.1
   2 H+ + 2 Superoxide -> Oxygen + Hydrogen Peroxide  (peroxisome)
   Genes: SOD1
   Evidence: PMID 1332049, 3889846

6. Superoxide Dismutase, EC 1.15.1.1
   2 H+ + 2 Superoxide -> Oxygen + Hydrogen Peroxide  (cytosol)
   Genes: SOD1
   Evidence: PMID 1332049, 3889846

7. Hydrogen-Peroxide:Hydrogen-Peroxide Oxidoreductase Ec:1.11.1.6
   2 Hydrogen Peroxide -> 2 H2O + Oxygen  (cytosol)
   Genes: CAT
   Evidence: PMID 12054464, 1657986

8. Catalase
   2 Hydrogen Peroxide -> 2 H2O + Oxygen  (endoplasmic reticulum)

9. Bilirubin-Glucuronoside:Bilirubin-Glucuronoside D-Glucuronosyltransferase, EC 2.4.1.95
   Bis(Beta-Glucosyluronate)Bilirubin + Bilirubin -> 2 Mono(Glucosyluronic Acid)Bilirubin  (endoplasmic reticulum)
   KEGG R00062

Genes: CAT, SOD3, SOD2, SOD1

Subsystem: ROS detoxification